MNXR95881: Acylphosphatase (C18:0)

Reaction: Octadecanoyl-phosphate (n-C18:0) + H2O = octadecanoate + phosphate
Not balanced or not checked.
Compounds:
- Octadecanoyl-phosphate (n-C18:0) (MNXM147528; biggM:ocdcap)
- H2O (WATER; mnx:WATER), H2O, charge 0, SMILES [H]O[H]
- octadecanoate (MNXM236; chebi:25629), C18H35O2, charge -1, SMILES CCCCCCCCCCCCCCCCCC(=O)[O-]
- phosphate (MNXM9; chebi:43474), HO4P, charge -2, SMILES [H]OP(=O)([O-])[O-]

The same reaction in each source database:
- BiGG APH180 (Acylphosphatase (C18:0)): 2 H+ + Octadecanoate (n-C18:0) + Phosphate = H2O H2O + Octadecanoyl-phosphate (n-C18:0)
